Ozone (part 25 of 46)
Homo sapiens, Comparative Toxicogenomics Database, MeSH D010126

- [Acrolein co-treated with methacrylaldehyde co-treated with Ozone] results in decreased expression of NFATC3 mRNA (PMID 32845096)
- [Air Pollutants results in increased abundance of [Acrolein co-treated with methacrylaldehyde co-treated with alpha-pinene co-treated with Ozone]] which results in decreased expression of NFATC3 mRNA (PMID 32699268)
- [Volatile Organic Compounds co-treated with Ozone] results in decreased expression of NFATC3 mRNA (PMID 32699268)
- [Acrolein co-treated with methacrylaldehyde co-treated with alpha-pinene co-treated with Ozone] results in increased oxidation of NFE2L2 mRNA (PMID 32699268)
- [Air Pollutants results in increased abundance of [Acrolein co-treated with methacrylaldehyde co-treated with alpha-pinene co-treated with Ozone]] which results in increased oxidation of NFE2L2 mRNA (PMID 32699268)
- [Ascorbic Acid co-treated with alpha-Tocopherol co-treated with ferulic acid] promotes the reaction [[Ozone co-treated with Oxygen] results in increased localization of NFE2L2 protein] (PMID 26270818)
- [Ozone co-treated with Oxygen] results in increased expression of and results in increased localization of NFE2L2 protein (PMID 26270818, 29864481)
- [Volatile Organic Compounds co-treated with Ozone] results in increased oxidation of NFE2L2 mRNA (PMID 32699268)
- [Acrolein co-treated with methacrylaldehyde co-treated with alpha-pinene co-treated with Ozone] results in decreased expression of NFIC mRNA (PMID 32699268)
- [Air Pollutants results in increased abundance of [Acrolein co-treated with methacrylaldehyde co-treated with alpha-pinene co-treated with Ozone]] which results in decreased expression of NFIC mRNA (PMID 32699268)
- [Air Pollutants results in increased abundance of Ozone] which affects the expression of NFIC mRNA (PMID 35430440)
- [Volatile Organic Compounds co-treated with Ozone] results in decreased expression of NFIC mRNA (PMID 32699268)
- [Aripiprazole co-treated with Ozone] results in increased expression of NFKB1 mRNA (PMID 31476115)
- [Air Pollutants results in increased abundance of Ozone] which affects the expression of NFKB2 mRNA (PMID 35430440)
- Aripiprazole promotes the reaction [Ozone results in increased expression of NFKB2 mRNA] (PMID 31476115)
- [Oxygen co-treated with Ozone co-treated with Cannabidiol] results in decreased expression of NFKB2 mRNA (PMID 32992648)
- [Oxygen co-treated with Ozone] results in decreased expression of NFKB2 mRNA (PMID 32992648)
- [Air Pollutants results in increased abundance of Ozone] which affects the expression of NFKBIA mRNA (PMID 35430440)
- [Aripiprazole co-treated with Ozone] results in increased expression of NFKBIA mRNA (PMID 31476115)
- [Acrolein co-treated with methacrylaldehyde co-treated with alpha-pinene co-treated with Ozone] results in increased oxidation of NFKBIB mRNA (PMID 32699268)
- [Air Pollutants results in increased abundance of [Acrolein co-treated with methacrylaldehyde co-treated with alpha-pinene co-treated with Ozone]] which results in increased oxidation of NFKBIB mRNA (PMID 32699268)
- [Air Pollutants results in increased abundance of Ozone] which affects the expression of NFKBIB mRNA (PMID 35430440)
- [Volatile Organic Compounds co-treated with Ozone] results in increased oxidation of NFKBIB mRNA (PMID 32699268)
- [Air Pollutants results in increased abundance of Ozone] which affects the expression of NFKBID mRNA (PMID 35430440)
- [Acrolein co-treated with methacrylaldehyde co-treated with alpha-pinene co-treated with Ozone] results in increased oxidation of NFKBIL1 mRNA (PMID 32699268)
- [Air Pollutants results in increased abundance of [Acrolein co-treated with methacrylaldehyde co-treated with alpha-pinene co-treated with Ozone]] which results in increased oxidation of NFKBIL1 mRNA (PMID 32699268)
- [Volatile Organic Compounds co-treated with Ozone] results in increased oxidation of NFKBIL1 mRNA (PMID 32699268)
- [Acrolein co-treated with methacrylaldehyde co-treated with alpha-pinene co-treated with Ozone] results in decreased expression of NFKBIZ mRNA (PMID 32699268)
- [Air Pollutants results in increased abundance of [Acrolein co-treated with methacrylaldehyde co-treated with alpha-pinene co-treated with Ozone]] which results in decreased expression of NFKBIZ mRNA (PMID 32699268)
- [Air Pollutants results in increased abundance of Ozone] which affects the expression of NFKBIZ mRNA (PMID 35430440)
- [Volatile Organic Compounds co-treated with Ozone] results in decreased expression of NFKBIZ mRNA (PMID 32699268)
- [Ozone results in increased abundance of Soot metabolite] which results in decreased expression of NFRKB mRNA (PMID 28410501)
- [Air Pollutants results in increased abundance of Ozone] which affects the expression of NFU1 mRNA (PMID 35430440)
- [Air Pollutants results in increased abundance of Ozone] which affects the expression of NFX1 mRNA (PMID 35430440)
- [Acrolein co-treated with methacrylaldehyde co-treated with alpha-pinene co-treated with Ozone] results in increased oxidation of NGFR mRNA (PMID 32699268)
- [Air Pollutants results in increased abundance of [Acrolein co-treated with methacrylaldehyde co-treated with alpha-pinene co-treated with Ozone]] which results in increased oxidation of NGFR mRNA (PMID 32699268)
- [[Ozone results in increased oxidation of dimethylselenide] which results in increased expression of NGFR-AS1 mRNA] which results in increased expression of NGFR mRNA (PMID 33656867)
- [Volatile Organic Compounds co-treated with Ozone] results in increased oxidation of NGFR mRNA (PMID 32699268)
- [Ozone results in increased oxidation of dimethylselenide] which results in increased expression of NGFR-AS1 mRNA (PMID 33656867)
- [Acrolein co-treated with methacrylaldehyde co-treated with alpha-pinene co-treated with Ozone] results in increased oxidation of NHERF1 mRNA (PMID 32699268)
- [Air Pollutants results in increased abundance of [Acrolein co-treated with methacrylaldehyde co-treated with alpha-pinene co-treated with Ozone]] which results in increased oxidation of NHERF1 mRNA (PMID 32699268)
- [Volatile Organic Compounds co-treated with Ozone] results in increased oxidation of NHERF1 mRNA (PMID 32699268)
- [Acrolein co-treated with methacrylaldehyde co-treated with alpha-pinene co-treated with Ozone] results in decreased expression of and results in increased oxidation of NIN mRNA (PMID 32699268)
- [Air Pollutants results in increased abundance of [Acrolein co-treated with methacrylaldehyde co-treated with alpha-pinene co-treated with Ozone]] which results in decreased expression of and results in increased oxidation of NIN mRNA (PMID 32699268)
- [Volatile Organic Compounds co-treated with Ozone] results in decreased expression of and results in increased oxidation of NIN mRNA (PMID 32699268)
- [Air Pollutants results in increased abundance of Ozone] which affects the expression of NIP7 mRNA (PMID 35430440)
- [Acrolein co-treated with methacrylaldehyde co-treated with alpha-pinene co-treated with Ozone] results in increased oxidation of NIPA2 mRNA (PMID 32699268)
- [Air Pollutants results in increased abundance of [Acrolein co-treated with methacrylaldehyde co-treated with alpha-pinene co-treated with Ozone]] which results in increased oxidation of NIPA2 mRNA (PMID 32699268)
- [Volatile Organic Compounds co-treated with Ozone] results in increased oxidation of NIPA2 mRNA (PMID 32699268)
- [Air Pollutants results in increased abundance of Ozone] which affects the expression of NIPAL3 mRNA (PMID 35430440)
- [Acrolein co-treated with methacrylaldehyde co-treated with alpha-pinene co-treated with Ozone] results in increased oxidation of NIPBL-DT mRNA (PMID 32699268)
- [Air Pollutants results in increased abundance of [Acrolein co-treated with methacrylaldehyde co-treated with alpha-pinene co-treated with Ozone]] which results in increased oxidation of NIPBL-DT mRNA (PMID 32699268)
- [Volatile Organic Compounds co-treated with Ozone] results in increased oxidation of NIPBL-DT mRNA (PMID 32699268)
- [Acrolein co-treated with methacrylaldehyde co-treated with alpha-pinene co-treated with Ozone] results in increased expression of NIT1 mRNA (PMID 32699268)
- [Air Pollutants results in increased abundance of [Acrolein co-treated with methacrylaldehyde co-treated with alpha-pinene co-treated with Ozone]] which results in increased expression of NIT1 mRNA (PMID 32699268)
- [Volatile Organic Compounds co-treated with Ozone] results in increased expression of NIT1 mRNA (PMID 32699268)
- [Acrolein co-treated with methacrylaldehyde co-treated with alpha-pinene co-treated with Ozone] results in decreased expression of NKRF mRNA (PMID 32699268)
- [Air Pollutants results in increased abundance of [Acrolein co-treated with methacrylaldehyde co-treated with alpha-pinene co-treated with Ozone]] which results in decreased expression of NKRF mRNA (PMID 32699268)
- [Volatile Organic Compounds co-treated with Ozone] results in decreased expression of NKRF mRNA (PMID 32699268)
- [Air Pollutants results in increased abundance of Ozone] which affects the expression of NLGN3 mRNA (PMID 35430440)
- [Acrolein co-treated with methacrylaldehyde co-treated with alpha-pinene co-treated with Ozone] results in increased oxidation of NLN mRNA (PMID 32699268)
- [Air Pollutants results in increased abundance of [Acrolein co-treated with methacrylaldehyde co-treated with alpha-pinene co-treated with Ozone]] which results in increased oxidation of NLN mRNA (PMID 32699268)
- [Volatile Organic Compounds co-treated with Ozone] results in increased oxidation of NLN mRNA (PMID 32699268)
- [Acrolein co-treated with methacrylaldehyde co-treated with alpha-pinene co-treated with Ozone] results in increased oxidation of NLRC5 mRNA (PMID 32699268)
- [Air Pollutants results in increased abundance of [Acrolein co-treated with methacrylaldehyde co-treated with alpha-pinene co-treated with Ozone]] which results in increased oxidation of NLRC5 mRNA (PMID 32699268)
- [Volatile Organic Compounds co-treated with Ozone] results in increased oxidation of NLRC5 mRNA (PMID 32699268)
- [Acrolein co-treated with methacrylaldehyde co-treated with alpha-pinene co-treated with Ozone] results in decreased expression of NLRP1 mRNA (PMID 32699268)
- [Air Pollutants results in increased abundance of [Acrolein co-treated with methacrylaldehyde co-treated with alpha-pinene co-treated with Ozone]] which results in decreased expression of NLRP1 mRNA (PMID 32699268)
- [Air Pollutants results in increased abundance of Ozone] which affects the expression of NLRP1 mRNA (PMID 35430440)
- [Volatile Organic Compounds co-treated with Ozone] results in decreased expression of NLRP1 mRNA (PMID 32699268)
- [Air Pollutants results in increased abundance of Ozone] which affects the expression of NLRP12 mRNA (PMID 35430440)
- [Acrolein co-treated with methacrylaldehyde co-treated with alpha-pinene co-treated with Ozone] results in decreased expression of and results in increased oxidation of NLRP2 mRNA (PMID 32699268)
- [Air Pollutants results in increased abundance of [Acrolein co-treated with methacrylaldehyde co-treated with alpha-pinene co-treated with Ozone]] which results in decreased expression of and results in increased oxidation of NLRP2 mRNA (PMID 32699268)
- [Volatile Organic Compounds co-treated with Ozone] results in decreased expression of and results in increased oxidation of NLRP2 mRNA (PMID 32699268)
- [Aripiprazole co-treated with Ozone] results in increased expression of NLRP3 mRNA (PMID 31476115)
- [Air Pollutants results in increased abundance of Ozone] which affects the expression of NLRP6 mRNA (PMID 35430440)
- [Air Pollutants results in increased abundance of Ozone] which affects the expression of NLRX1 mRNA (PMID 35430440)
- [Air Pollutants results in increased abundance of Ozone] which affects the expression of NME8 mRNA (PMID 35430440)
- [Air Pollutants results in increased abundance of Ozone] which affects the expression of NMRK1 mRNA (PMID 35430440)
- [Air Pollutants results in increased abundance of Ozone] which affects the expression of NNT mRNA (PMID 35430440)
- [Acrolein co-treated with methacrylaldehyde co-treated with alpha-pinene co-treated with Ozone] results in decreased expression of NOC3L mRNA (PMID 32699268)
- [Air Pollutants results in increased abundance of [Acrolein co-treated with methacrylaldehyde co-treated with alpha-pinene co-treated with Ozone]] which results in decreased expression of NOC3L mRNA (PMID 32699268)
- [Volatile Organic Compounds co-treated with Ozone] results in decreased expression of NOC3L mRNA (PMID 32699268)
- [Aripiprazole co-treated with Ozone] results in increased expression of NOD2 mRNA (PMID 31476115)
- [Acrolein co-treated with methacrylaldehyde co-treated with alpha-pinene co-treated with Ozone] results in increased oxidation of NOL10 mRNA (PMID 32699268)
- [Air Pollutants results in increased abundance of [Acrolein co-treated with methacrylaldehyde co-treated with alpha-pinene co-treated with Ozone]] which results in increased oxidation of NOL10 mRNA (PMID 32699268)
- [Volatile Organic Compounds co-treated with Ozone] results in increased oxidation of NOL10 mRNA (PMID 32699268)
- [Air Pollutants results in increased abundance of Ozone] which affects the expression of NOL12 mRNA (PMID 35430440)
- [Acrolein co-treated with methacrylaldehyde co-treated with alpha-pinene co-treated with Ozone] results in increased oxidation of NOL6 mRNA (PMID 32699268)
- [Air Pollutants results in increased abundance of [Acrolein co-treated with methacrylaldehyde co-treated with alpha-pinene co-treated with Ozone]] which results in increased oxidation of NOL6 mRNA (PMID 32699268)
- [Volatile Organic Compounds co-treated with Ozone] results in increased oxidation of NOL6 mRNA (PMID 32699268)
- [Acrolein co-treated with methacrylaldehyde co-treated with alpha-pinene co-treated with Ozone] results in decreased expression of NOL8 mRNA (PMID 32699268)
- [Air Pollutants results in increased abundance of [Acrolein co-treated with methacrylaldehyde co-treated with alpha-pinene co-treated with Ozone]] which results in decreased expression of NOL8 mRNA (PMID 32699268)
- [Volatile Organic Compounds co-treated with Ozone] results in decreased expression of NOL8 mRNA (PMID 32699268)
- [Acrolein co-treated with methacrylaldehyde co-treated with alpha-pinene co-treated with Ozone] results in increased oxidation of NOLC1 mRNA (PMID 32699268)
- [Acrolein co-treated with methacrylaldehyde co-treated with Ozone] results in increased oxidation of NOLC1 mRNA (PMID 32845096)
- [Air Pollutants results in increased abundance of [Acrolein co-treated with methacrylaldehyde co-treated with alpha-pinene co-treated with Ozone]] which results in increased oxidation of NOLC1 mRNA (PMID 32699268)
- [Volatile Organic Compounds co-treated with Ozone] results in increased oxidation of NOLC1 mRNA (PMID 32699268)
- [Acrolein co-treated with methacrylaldehyde co-treated with alpha-pinene co-treated with Ozone] results in increased oxidation of NONO mRNA (PMID 32699268)
- [Air Pollutants results in increased abundance of [Acrolein co-treated with methacrylaldehyde co-treated with alpha-pinene co-treated with Ozone]] which results in increased oxidation of NONO mRNA (PMID 32699268)
- [Volatile Organic Compounds co-treated with Ozone] results in increased oxidation of NONO mRNA (PMID 32699268)
- [Air Pollutants results in increased abundance of Ozone] which affects the expression of NOP10 mRNA (PMID 35430440)
- [Acrolein co-treated with methacrylaldehyde co-treated with alpha-pinene co-treated with Ozone] results in increased oxidation of NOP14 mRNA (PMID 32699268)
- [Air Pollutants results in increased abundance of [Acrolein co-treated with methacrylaldehyde co-treated with alpha-pinene co-treated with Ozone]] which results in increased oxidation of NOP14 mRNA (PMID 32699268)
- [Volatile Organic Compounds co-treated with Ozone] results in increased oxidation of NOP14 mRNA (PMID 32699268)
- [Acrolein co-treated with methacrylaldehyde co-treated with alpha-pinene co-treated with Ozone] results in increased oxidation of NOP2 mRNA (PMID 32699268)
- [Air Pollutants results in increased abundance of [Acrolein co-treated with methacrylaldehyde co-treated with alpha-pinene co-treated with Ozone]] which results in increased oxidation of NOP2 mRNA (PMID 32699268)
- [Volatile Organic Compounds co-treated with Ozone] results in increased oxidation of NOP2 mRNA (PMID 32699268)
- [Acrolein co-treated with methacrylaldehyde co-treated with alpha-pinene co-treated with Ozone] results in increased oxidation of NOP56 mRNA (PMID 32699268)
- [Air Pollutants results in increased abundance of [Acrolein co-treated with methacrylaldehyde co-treated with alpha-pinene co-treated with Ozone]] which results in increased oxidation of NOP56 mRNA (PMID 32699268)
- [Volatile Organic Compounds co-treated with Ozone] results in increased oxidation of NOP56 mRNA (PMID 32699268)
- [Acrolein co-treated with methacrylaldehyde co-treated with alpha-pinene co-treated with Ozone] results in decreased expression of NORAD mRNA (PMID 32699268)
- [Air Pollutants results in increased abundance of [Acrolein co-treated with methacrylaldehyde co-treated with alpha-pinene co-treated with Ozone]] which results in decreased expression of NORAD mRNA (PMID 32699268)
- [Volatile Organic Compounds co-treated with Ozone] results in decreased expression of NORAD mRNA (PMID 32699268)
- [Aripiprazole co-treated with Ozone] results in increased expression of NOS2A mRNA (PMID 31476115)
- [Air Pollutants results in increased abundance of Ozone] which affects the expression of NOTCH1 mRNA (PMID 35430440)
- [Acrolein co-treated with methacrylaldehyde co-treated with alpha-pinene co-treated with Ozone] results in decreased expression of NOTCH2 mRNA (PMID 32699268)
- [Acrolein co-treated with methacrylaldehyde co-treated with Ozone] results in increased expression of NOTCH2 mRNA (PMID 32845096)
- [Air Pollutants results in increased abundance of [Acrolein co-treated with methacrylaldehyde co-treated with alpha-pinene co-treated with Ozone]] which results in decreased expression of NOTCH2 mRNA (PMID 32699268)
- [Volatile Organic Compounds co-treated with Ozone] results in decreased expression of NOTCH2 mRNA (PMID 32699268)
- [Acrolein co-treated with methacrylaldehyde co-treated with alpha-pinene co-treated with Ozone] results in increased expression of NOTCH2NLC mRNA (PMID 32699268)
- [Air Pollutants results in increased abundance of [Acrolein co-treated with methacrylaldehyde co-treated with alpha-pinene co-treated with Ozone]] which results in increased expression of NOTCH2NLC mRNA (PMID 32699268)
- [Volatile Organic Compounds co-treated with Ozone] results in increased expression of NOTCH2NLC mRNA (PMID 32699268)
- [Acrolein co-treated with methacrylaldehyde co-treated with alpha-pinene co-treated with Ozone] results in increased oxidation of NPAT mRNA (PMID 32699268)
- [Air Pollutants results in increased abundance of [Acrolein co-treated with methacrylaldehyde co-treated with alpha-pinene co-treated with Ozone]] which results in increased oxidation of NPAT mRNA (PMID 32699268)
- [Volatile Organic Compounds co-treated with Ozone] results in increased oxidation of NPAT mRNA (PMID 32699268)
- [Acrolein co-treated with methacrylaldehyde co-treated with alpha-pinene co-treated with Ozone] results in increased oxidation of NPC2 mRNA (PMID 32699268)
- [Air Pollutants results in increased abundance of [Acrolein co-treated with methacrylaldehyde co-treated with alpha-pinene co-treated with Ozone]] which results in increased oxidation of NPC2 mRNA (PMID 32699268)
- [Air Pollutants results in increased abundance of Ozone] which affects the expression of NPC2 mRNA (PMID 35430440)
- [Volatile Organic Compounds co-treated with Ozone] results in increased oxidation of NPC2 mRNA (PMID 32699268)
- [Air Pollutants results in increased abundance of Ozone] which affects the expression of NPEPL1 mRNA (PMID 35430440)
- [Acrolein co-treated with methacrylaldehyde co-treated with alpha-pinene co-treated with Ozone] results in increased oxidation of NPHP3 mRNA (PMID 32699268)
- [Air Pollutants results in increased abundance of [Acrolein co-treated with methacrylaldehyde co-treated with alpha-pinene co-treated with Ozone]] which results in increased oxidation of NPHP3 mRNA (PMID 32699268)
- [Volatile Organic Compounds co-treated with Ozone] results in increased oxidation of NPHP3 mRNA (PMID 32699268)
- [Acrolein co-treated with methacrylaldehyde co-treated with Ozone] results in increased expression of NPHP3-ACAD11 mRNA (PMID 32845096)
- [Acrolein co-treated with methacrylaldehyde co-treated with alpha-pinene co-treated with Ozone] results in decreased expression of NPIPB5 mRNA (PMID 32699268)
- [Air Pollutants results in increased abundance of [Acrolein co-treated with methacrylaldehyde co-treated with alpha-pinene co-treated with Ozone]] which results in decreased expression of NPIPB5 mRNA (PMID 32699268)
- [Volatile Organic Compounds co-treated with Ozone] results in decreased expression of NPIPB5 mRNA (PMID 32699268)
- [Acrolein co-treated with methacrylaldehyde co-treated with alpha-pinene co-treated with Ozone] results in increased expression of and results in increased oxidation of NPLOC4 mRNA (PMID 32699268)
- [Acrolein co-treated with methacrylaldehyde co-treated with Ozone] results in increased expression of NPLOC4 mRNA (PMID 32845096)
- [Air Pollutants results in increased abundance of [Acrolein co-treated with methacrylaldehyde co-treated with alpha-pinene co-treated with Ozone]] which results in increased expression of and results in increased oxidation of NPLOC4 mRNA (PMID 32699268)
- [Volatile Organic Compounds co-treated with Ozone] results in increased expression of and results in increased oxidation of NPLOC4 mRNA (PMID 32699268)
- [Acrolein co-treated with methacrylaldehyde co-treated with alpha-pinene co-treated with Ozone] results in increased oxidation of NPM3 mRNA (PMID 32699268)
- [Air Pollutants results in increased abundance of [Acrolein co-treated with methacrylaldehyde co-treated with alpha-pinene co-treated with Ozone]] which results in increased oxidation of NPM3 mRNA (PMID 32699268)
- [Volatile Organic Compounds co-treated with Ozone] results in increased oxidation of NPM3 mRNA (PMID 32699268)
- [Acrolein co-treated with methacrylaldehyde co-treated with Ozone] results in increased expression of NPR2 mRNA (PMID 32845096)
- [Acrolein co-treated with methacrylaldehyde co-treated with alpha-pinene co-treated with Ozone] results in decreased expression of NPRL3 mRNA (PMID 32699268)
- [Air Pollutants results in increased abundance of [Acrolein co-treated with methacrylaldehyde co-treated with alpha-pinene co-treated with Ozone]] which results in decreased expression of NPRL3 mRNA (PMID 32699268)
- [Volatile Organic Compounds co-treated with Ozone] results in decreased expression of NPRL3 mRNA (PMID 32699268)
- [Air Pollutants results in increased abundance of Ozone] which results in increased expression of NQO1 mRNA (PMID 22196529)
- NQO1 protein affects the reaction [Ozone results in increased metabolism of F2-Isoprostanes] (PMID 19059883)
- [Air Pollutants results in increased abundance of Ozone] which affects the expression of NR1H2 mRNA (PMID 35430440)
- [Cholesterol co-treated with Ozone] results in increased lipidation of NR1H3 protein (PMID 27703007)
- [Acrolein co-treated with methacrylaldehyde co-treated with alpha-pinene co-treated with Ozone] results in increased oxidation of NR3C1 mRNA (PMID 32699268)
- [Acrolein co-treated with methacrylaldehyde co-treated with Ozone] results in increased oxidation of NR3C1 mRNA (PMID 32845096)
- [Air Pollutants results in increased abundance of [Acrolein co-treated with methacrylaldehyde co-treated with alpha-pinene co-treated with Ozone]] which results in increased oxidation of NR3C1 mRNA (PMID 32699268)
- [Volatile Organic Compounds co-treated with Ozone] results in increased oxidation of NR3C1 mRNA (PMID 32699268)
- [[Ozone results in increased oxidation of dimethylselenide] which results in increased expression of NR4A1AS mRNA] which results in increased expression of NR4A1 mRNA (PMID 33656867)
- [Ozone results in increased oxidation of dimethylselenide] which results in increased expression of NR4A1AS mRNA (PMID 33656867)
- [Air Pollutants results in increased abundance of Ozone] which affects the expression of NR4A2 mRNA (PMID 35430440)
- [Air Pollutants results in increased abundance of Ozone] which affects the expression of NR6A1 mRNA (PMID 35430440)
- [Acrolein co-treated with methacrylaldehyde co-treated with alpha-pinene co-treated with Ozone] results in increased oxidation of NRDC mRNA (PMID 32699268)
- [Acrolein co-treated with methacrylaldehyde co-treated with Ozone] results in increased oxidation of NRDC mRNA (PMID 32845096)
- [Air Pollutants results in increased abundance of [Acrolein co-treated with methacrylaldehyde co-treated with alpha-pinene co-treated with Ozone]] which results in increased oxidation of NRDC mRNA (PMID 32699268)
- [Volatile Organic Compounds co-treated with Ozone] results in increased oxidation of NRDC mRNA (PMID 32699268)
- [Acrolein co-treated with methacrylaldehyde co-treated with alpha-pinene co-treated with Ozone] results in increased expression of NRSN2 mRNA (PMID 32699268)
- [Air Pollutants results in increased abundance of [Acrolein co-treated with methacrylaldehyde co-treated with alpha-pinene co-treated with Ozone]] which results in increased expression of NRSN2 mRNA (PMID 32699268)
- [Volatile Organic Compounds co-treated with Ozone] results in increased expression of NRSN2 mRNA (PMID 32699268)
- [Air Pollutants results in increased abundance of Ozone] which affects the expression of NRXN1 mRNA (PMID 35430440)
- [Acrolein co-treated with methacrylaldehyde co-treated with alpha-pinene co-treated with Ozone] results in decreased expression of NSD1 mRNA (PMID 32699268)
- [Air Pollutants results in increased abundance of [Acrolein co-treated with methacrylaldehyde co-treated with alpha-pinene co-treated with Ozone]] which results in decreased expression of NSD1 mRNA (PMID 32699268)
- [Volatile Organic Compounds co-treated with Ozone] results in decreased expression of NSD1 mRNA (PMID 32699268)
- [Acrolein co-treated with methacrylaldehyde co-treated with alpha-pinene co-treated with Ozone] results in decreased expression of and results in increased oxidation of NSD2 mRNA (PMID 32699268)
- [Air Pollutants results in increased abundance of [Acrolein co-treated with methacrylaldehyde co-treated with alpha-pinene co-treated with Ozone]] which results in decreased expression of and results in increased oxidation of NSD2 mRNA (PMID 32699268)
- [Volatile Organic Compounds co-treated with Ozone] results in decreased expression of and results in increased oxidation of NSD2 mRNA (PMID 32699268)
- [Acrolein co-treated with methacrylaldehyde co-treated with Ozone] results in decreased expression of NSRP1 mRNA (PMID 32845096)
- [Acrolein co-treated with methacrylaldehyde co-treated with alpha-pinene co-treated with Ozone] results in increased expression of NT5C2 mRNA (PMID 32699268)
- [Acrolein co-treated with methacrylaldehyde co-treated with Ozone] results in increased expression of NT5C2 mRNA (PMID 32845096)
- [Air Pollutants results in increased abundance of [Acrolein co-treated with methacrylaldehyde co-treated with alpha-pinene co-treated with Ozone]] which results in increased expression of NT5C2 mRNA (PMID 32699268)
- [Volatile Organic Compounds co-treated with Ozone] results in increased expression of NT5C2 mRNA (PMID 32699268)
- [Acrolein co-treated with methacrylaldehyde co-treated with alpha-pinene co-treated with Ozone] results in decreased expression of NT5C3A mRNA (PMID 32699268)
- [Air Pollutants results in increased abundance of [Acrolein co-treated with methacrylaldehyde co-treated with alpha-pinene co-treated with Ozone]] which results in decreased expression of NT5C3A mRNA (PMID 32699268)
- [Volatile Organic Compounds co-treated with Ozone] results in decreased expression of NT5C3A mRNA (PMID 32699268)
- [Acrolein co-treated with methacrylaldehyde co-treated with alpha-pinene co-treated with Ozone] results in increased expression of NT5C3B mRNA (PMID 32699268)
- [Air Pollutants results in increased abundance of [Acrolein co-treated with methacrylaldehyde co-treated with alpha-pinene co-treated with Ozone]] which results in increased expression of NT5C3B mRNA (PMID 32699268)
- [Volatile Organic Compounds co-treated with Ozone] results in increased expression of NT5C3B mRNA (PMID 32699268)
- [Acrolein co-treated with methacrylaldehyde co-treated with alpha-pinene co-treated with Ozone] results in decreased expression of NT5DC3 mRNA (PMID 32699268)
- [Air Pollutants results in increased abundance of [Acrolein co-treated with methacrylaldehyde co-treated with alpha-pinene co-treated with Ozone]] which results in decreased expression of NT5DC3 mRNA (PMID 32699268)
- [Volatile Organic Compounds co-treated with Ozone] results in decreased expression of NT5DC3 mRNA (PMID 32699268)
- [Aripiprazole co-treated with Ozone] results in increased expression of NT5E mRNA (PMID 31476115)
- [Acrolein co-treated with methacrylaldehyde co-treated with alpha-pinene co-treated with Ozone] results in increased oxidation of NTHL1 mRNA (PMID 32699268)
- [Air Pollutants results in increased abundance of [Acrolein co-treated with methacrylaldehyde co-treated with alpha-pinene co-treated with Ozone]] which results in increased oxidation of NTHL1 mRNA (PMID 32699268)
- [Volatile Organic Compounds co-treated with Ozone] results in increased oxidation of NTHL1 mRNA (PMID 32699268)
